A glycan

Properties:
* Mass: 3595.3
* Composition: (Gal)4 (GlcNAc)7 (LFuc)1 (Man)3 (Neu5Ac)3

The glycan described above: (Gal)4 (GlcNAc)7 (LFuc)1 (Man)3 (Neu5Ac)3
KEGG glycan G03660

Cross-references:
* CCSD
* GlyTouCan: G21904JF
* JCGGDB: JCGG-STR010335
